Type: protein
Organism: Homo sapiens

Curated causal relations that act on it:
- IRX2 (Iroquois-class homeodomain protein IRX-2) represses the expression of [this protein] by transcriptional regulation (indirect).
  Evidence (PMID 26560478; Homo sapiens, Hs-578T cell): Our results imply that the IRX2 transcription factor might represent a novel metastasis associated protein that acts as a negative regulator of cellular motility and as a repressor of chemokine expression.

Regulated entity: CXCL10
Identifier: P02778
Protein name: C-X-C motif chemokine 10